MNXR138950: EC:3.2.1.14

Reaction: 2 beta-tri-N-acetylchitotriose (MNXM1103914) + H2O (WATER) = 3 N,N'-diacetylchitobiose (MNXM1106005)
Mass and charge balanced.
Compounds:
- beta-tri-N-acetylchitotriose (MNXM1103914; chebi:71404), C24H41N3O16, charge 0, SMILES CC(=O)N[C@@H]1[C@@H](O)[C@H](O[C@@H]2O[C@H](CO)[C@@H](O[C@@H]3O[C@H](CO)[C@@H](O)[C@H](O)[C@H]3NC(C)=O)[C@H](O)[C@H]2NC(C)=O)[C@@H](CO)O[C@H]1O
- H2O (WATER; mnx:WATER), H2O, charge 0, SMILES [H]O[H]
- N,N'-diacetylchitobiose (MNXM1106005; chebi:28681), C16H28N2O11, charge 0, SMILES CC(=O)N[C@H]1[C@H](O[C@H]2[C@H](O)[C@@H](NC(C)=O)C(O)O[C@@H]2CO)O[C@H](CO)[C@@H](O)[C@@H]1O
EC numbers: 3.2.1.14 (chitinase)

The same reaction in each source database:
- BiGG r1374 (EC:3.2.1.14): 3 Chitobiose = H2O H2O + 2 Chtn c
